Type: chemical
Organism: Homo sapiens

Targets:
1. [this chemical] down-regulates the activity of SLC6A2 by chemical inhibition. PMID 18487050

Regulator: nisoxetine
Identifier: CHEBI:73410